PDE6 (phosphodiesterase 6 (A,B,C , H,G)))
Signalling relations curated in SPIKE. Organism: Homo sapiens.
There are two diferent complexes - one in the rods, that is composed of  A, B, and G subunits and the complex in the cones is composed of the  C (alpha-prime, cone-specific), B,  and H (the cone-specific gamma subunit) subunits.

- Complex with members: PDE6G, PDE6H, PDE6B, PDE6A, PDE6C